Disease: Hepatic porphyria
KEGG disease H00202
Category: Inherited metabolic disorder

Hepatic porphyrias are diseases due to marked deficiencies of enzymes in the heme biosynthetic pathway. Clinical manifestations in porphyria are neurovisceral or cutaneous as well as hematic or hepatic.

Genes:
  (PCT) UROD (uroporphyrinogen decarboxylase)
  (AIP) HMBS (hydroxymethylbilane synthase)
  (VP/VPCO) PPOX (protoporphyrinogen oxidase)
  (ALADP) ALAD (aminolevulinate dehydratase)
  (HCP) CPOX (coproporphyrinogen oxidase)

Pathways:
  Porphyrin metabolism (hsa00860)
  Biosynthesis of cofactors (hsa01240)

Drugs:
  Givosiran sodium
  Chlorpromazine hydrochloride

Parent group:
  Porphyria

Subgroups:
  Porphyria Cutanea Tarda (PCT)
  Hepatoerythropoietic porphyria
  Acute Intermittent Porphyria (AIP)
  Variegate porphyria (VP)
  Childhood-onset variegate porphyria (VPCO)
  ALA-dehydratase deficiency porphyria (ALADP)
  Hereditary Coproporphyria (HCP)

Classification:
  Human diseases in ICD-11 classification > 05 Endocrine, nutritional or metabolic diseases > Metabolic disorders > Inborn errors of metabolism > 5C58  Inborn errors of porphyrin or heme metabolism

Cross-references:
  ICD-11: 5C58.10
  MeSH: D017094 D017118 D046350 C562618 D046349
  OMIM: 176100 176000 176200 620483 612740 121300

References:
  Kauppinen R. Molecular diagnostics of acute intermittent porphyria. Expert Rev Mol Diagn 4:243-9 (2004) doi:10.1586/14737159.4.2.243
  Lecha M et al. Diagnosis and treatment of the hepatic porphyrias. Dermatol Ther 16:65-72 (2003) doi:10.1046/j.1529-8019.2003.01610.x
  Nordmann Y and Puy H. Human hereditary hepatic porphyrias. Clin Chim Acta 325:17-37 (2002) doi:10.1016/S0009-8981(02)00276-0
  Garey JR et al. A point mutation in the coding region of uroporphyrinogen decarboxylase associated with familial porphyria cutanea tarda. Blood 73:892-5 (1989) PMID:2920211 [UROD]
  Puy H et al. Molecular epidemiology and diagnosis of PBG deaminase gene defects in acute intermittent porphyria. Am J Hum Genet 60:1373-83 (1997) PMID:9199558 [HMBS]
  Deybach JC et al. Mutations in the protoporphyrinogen oxidase gene in patients with variegate porphyria. Hum Mol Genet 5:407-10 (1996) PMID:8852667 [PPOX]
  Frank J et al. Homozygous variegate porphyria: identification of mutations on both alleles of the protoporphyrinogen oxidase gene in a severely affected proband. J Invest Dermatol 110:452-5 (1998) PMID:9540991 [VPCO]
  Plewinska M et al. delta-Aminolevulinate dehydratase deficient porphyria: identification of the molecular lesions in a severely affected homozygote. Am J Hum Genet 49:167-74 (1991) PMID:2063868 [ALAD]
  Martasek P et al. Homozygous hereditary coproporphyria caused by an arginine to tryptophane substitution in coproporphyrinogen oxidase and common intragenic polymorphisms. Hum Mol Genet 3:477-80 (1994) PMID:8012360 [CPOX]
